MNXR205972: reaction in the MetaNetX namespace

Reaction: glycerophosphatidylethanolamine (MNXM1364224) + (9E)-tetradecenoic acid (MNXM1364443) = 1-(7Z)-tetradecenoyl-sn-glycero-3-phosphoethanolamine zwitterion (MNXM1413259) + H2O (WATER)
Mass and charge balanced.
Compounds:
- glycerophosphatidylethanolamine (MNXM1364224; chebi:52330), C5H14NO6P, charge 0, SMILES NCCOP(=O)(O)OCC(O)CO
- (9E)-tetradecenoic acid (MNXM1364443; chebi:131381), C14H26O2, charge 0, SMILES CCCC/C=C/CCCCCCCC(=O)O
- 1-(7Z)-tetradecenoyl-sn-glycero-3-phosphoethanolamine zwitterion (MNXM1413259; chebi:234287), C19H38NO7P, charge 0, SMILES CCCCCC/C=C\CCCCCC(=O)OC[C@@H](O)COP(=O)([O-])OCC[NH3+]
- H2O (WATER; mnx:WATER), H2O, charge 0, SMILES [H]O[H]

The same reaction in each source database:
- VMH LPLIPAL1E141: Water + 1-Acyl-sn-glycero-3-phosphoethanolamine (n-C14:1) => h + sn-Glycero-3-phosphoethanolamine + tetradecenoate (n-C14:1)
